Organism: Streptococcus pyogenes serotype M12 (strain MGAS9429)

Sub-pathway: N-acetyl-alpha-D-glucosamine 1-phosphate from alpha-D-glucosamine 6-phosphate (route II)
Step 2 of 2: Bifunctional protein GlmU, gene glmU (MGAS9429_Spy0365), UniProt Q1JN46, EC 2.7.7.23, 2.3.1.157
  alpha-D-glucosamine 1-phosphate + acetyl-CoA = N-acetyl-alpha-D-glucosamine 1-phosphate + CoA + H(+) [RHEA:13725]
  N-acetyl-alpha-D-glucosamine 1-phosphate + UTP + H(+) = UDP-N-acetyl-alpha-D-glucosamine + diphosphate [RHEA:13509]
  Cofactors: Mg(2+)
  Location: Cytoplasm
  Function: Catalyzes the last two sequential reactions in the de novo biosynthetic pathway for UDP-N-acetylglucosamine (UDP-GlcNAc). The C-terminal domain catalyzes the transfer of acetyl group from acetyl coenzyme A to glucosamine-1-phosphate (GlcN-1-P) to produce N-acetylglucosamine-1-phosphate (GlcNAc-1-P), which is converted into UDP-GlcNAc by the transfer of uridine 5-monophosphate (from uridine 5-triphosphate), a reaction catalyzed by the N-terminal domain.
  Evidence for the pathway: by sequence model

Sub-pathway: UDP-N-acetyl-alpha-D-glucosamine from N-acetyl-alpha-D-glucosamine 1-phosphate
Step 1 of 1: Bifunctional protein GlmU, gene glmU (MGAS9429_Spy0365), UniProt Q1JN46, EC 2.7.7.23, 2.3.1.157
  alpha-D-glucosamine 1-phosphate + acetyl-CoA = N-acetyl-alpha-D-glucosamine 1-phosphate + CoA + H(+) [RHEA:13725]
  N-acetyl-alpha-D-glucosamine 1-phosphate + UTP + H(+) = UDP-N-acetyl-alpha-D-glucosamine + diphosphate [RHEA:13509]
  Cofactors: Mg(2+)
  Location: Cytoplasm
  Function: Catalyzes the last two sequential reactions in the de novo biosynthetic pathway for UDP-N-acetylglucosamine (UDP-GlcNAc). The C-terminal domain catalyzes the transfer of acetyl group from acetyl coenzyme A to glucosamine-1-phosphate (GlcN-1-P) to produce N-acetylglucosamine-1-phosphate (GlcNAc-1-P), which is converted into UDP-GlcNAc by the transfer of uridine 5-monophosphate (from uridine 5-triphosphate), a reaction catalyzed by the N-terminal domain.
  Evidence for the pathway: by sequence model

Pathway: UDP-N-acetyl-alpha-D-glucosamine biosynthesis (nucleotide-sugar biosynthesis) in Streptococcus pyogenes serotype M12 (strain MGAS9429).
